Possible Homo sapiens genes, matched automatically to the figure's text: PRAME, TNFRSF11A, NFATC1, NFATC2, NFATC3, NFATC4, NFAT5, CD36, FAT1, JUN, JUNB, JUND, CSE1L, CTNND1, BCAR1, TMX2-CTNND1, AKT1, AKT2, AKT3, APEX1, CCDC88A, BMX, EPHA3, TRAF1, TRAF2, TRAF3, TRAF4, TRAF5, TRAF6, TRAF7, CD300C, FASLG, MAX, ADAM10, FRK, IRF6, INPP5K, MARK1, ATP8A2, GDF1, RNH1, PPP1R13L, SHC3, RALA, RALB, CRKL, EPHB3, ZSWIM2, WDTC1, GPER1, MERTK

Caption: Different databases offer different and complementary perspectives on the same data. Querying different databases for the same gene, MAPK3 (with protein product MK03), results in pathway-related data with different structure and organization. Pathway data can be supplemented with protein–protein interaction data to provide more complete networks. a From KEGG (release 57.0), the MAPK signaling pathway (PATHWAY:hsa04010). b From Reactome (version 35), the MAP Kinase Cascade (REACT_634). c Protein–protein interaction network from I2D version 1.85, displayed in NAViGaTOR 2.2.1, and overlaid with pathway data from a and b. Nodes represent proteins unique to hsa04010 (blue), proteins unique to REACT_634 (green), and proteins present in both pathways (red). Edges represent links unique to hsa04010 (dark blue), REACT_634 (dark green), I2D (gray), or present in both hsa04010 and I2D (light blue), or REACT_634 and I2D (light green). The concentric circle layout uses Reactome nodes as a center, and organizes remaining nodes based on local connectivity
Paper: Integrative computational biology for cancer research. Kristen Fortney, et al. Hum Genet. 2011 Oct;130(4):465-481. PMC3179275, F4a
Pathway figure: Integrative computational biology for cancer research
